Organism: Homo sapiens

Regulation collected from pathway and interaction resources:
- BTLA (B- and T-lymphocyte attenuator) acts on [this gene product] [CellTalkDB, Fantom5, HPRD, ICELLNET, Ramilowski2015, connectomeDB2020, iTALK; PMID 12796776]
- AR (Androgen receptor) regulates transcription of [this gene product] [HTRIdb; PMID 20610535]
- HIF1A (Hypoxia-inducible factor 1-alpha) induces transcription of [this gene product] [Pavlidis2021; PMID 25725157]

Intercellular roles and location: adhesion, cell adhesion, cell surface, cell surface ligand, extracellular, plasma membrane, plasma membrane transmembrane, transmembrane

Target: VTCN1
Identifier: Q7Z7D3
Protein name: V-set domain-containing T-cell activation inhibitor 1